Transcription factor: DEAF1 (DEAF1 transcription factor)
Species: Homo sapiens
Database: CollecTRI
Content: signed transcription factor to target gene interactions collected from curated and text-mined resources

Activated targets (4):
- PDYN (prodynorphin): GEREDB; PMID 9773984
- RAC3 (Rac family small GTPase 3): SIGNOR; PMID 18826651
- PENK (proenkephalin): GEREDB; PMID 9773984
- EN1 (engrailed homeobox 1): SIGNOR; PMID 31145909

Repressed targets (3):
- DEAF1 (DEAF1 transcription factor): ExTRI, GOA; PMID 24726472
- HNRNPA2B1 (heterogeneous nuclear ribonucleoprotein A2/B1): ExTRI, GEREDB; PMID 10521432
- HTR1A (5-hydroxytryptamine receptor 1A): ExTRI, SIGNOR, TRRUST; PMID 14507979, 16467535, 18499474, 18639564, 20026183, 22232550, 29636529

Targets with no sign in the literature, counted as activated by default (7):
- CASP3 (caspase 3): ExTRI; PMID 22923498
- EIF4G3 (eukaryotic translation initiation factor 4 gamma 3): ExTRI; PMID 22923498
- F11 (coagulation factor XI): ExTRI; PMID 19668219
- F2 (coagulation factor II, thrombin): ExTRI; PMID 22923498
- GDF5 (growth differentiation factor 5): ExTRI, TRRUST; PMID 23825960, 24861163
- POU6F1 (POU class 6 homeobox 1): ExTRI; PMID 22232550
- SRPX (sushi repeat containing protein X-linked): ExTRI; PMID 18550807
